# Zinc fingers MYND-type
Organism: Homo sapiens
Source: HGNC, mainclass

Members (22):
- ANKMY1, ANKMY2, CBFA2T2, CBFA2T3, DEAF1, EGLN1, MSS51, PDCD2, RUNX1T1, SMYD1, SMYD2, SMYD3, SMYD4, SMYD5, TDRD1, USP19, ZMYND10, ZMYND11, ZMYND12, ZMYND15, ZMYND19, ZMYND8